Data on one enzyme class from the literature (BRENDA)
Reaction: thymidylate + H2O = thymidine + phosphate

Natural substrates and products:
- substrate cycle between thymidine and thymidylate in exponentially growing cells, regulation of enzyme; Mus musculus [He 2002]
- dTMP + H2O -> thymidine + phosphate (functions to hydrolyze dTMP and thus to prevent accumulation of dTTP in the cell during phage infection); Bacillus subtilis [Price 1978]

Substrates and products:
- 2'-fluoro-dTMP + H2O -> 2'-fluorodeoxythymidine + phosphate; Bacillus subtilis [Price 1973]
- 2-thio-dTMP + H2O -> 2-thiodeoxythymidine + phosphate; Bacillus subtilis [Price 1973]
- 4-thio-dTMP + H2O -> 4-thiodeoxythymidine + phosphate; Bacillus subtilis [Price 1973]
- 5-ethyl-dUMP + H2O -> 5-ethyldeoxyuridine + phosphate; Bacillus subtilis [Price 1973]
- 5-methylamino-dUMP + H2O -> 5-methylaminodeoxyuridine + phosphate; Bacillus subtilis [Price 1973]
- 6-aza-dTMP + H2O -> 6-azadeoxythymidine + phosphate; Bacillus subtilis [Price 1973]
- arabino-TMP + H2O -> arabino-thymidine + phosphate; Bacillus subtilis [Price 1973]
- deoxy-5-methyl-CMP + phosphate -> deoxy-5-methylcytidine + phosphate; Bacillus subtilis [Vasken Aposhian 1966]
- deoxythymidine 5'-phosphate + H2O -> deoxythymidine + phosphate; Bacillus subtilis, Cricetulus griseus, Mus musculus [Vasken Aposhian 1966, Price 1978, Price 1973, Schaer 1982, Fisher 1983]
- dGMP + H2O -> deoxyguanosine + phosphate; Bacillus subtilis [Vasken Aposhian 1966, Price 1978]
- dTMP + H2O -> thymidine + phosphate; Bacillus subtilis, Mus musculus [Vasken Aposhian 1966, Price 1973, He 2002]
- dUMP + H2O -> deoxyuridine + phosphate; Bacillus subtilis [Price 1978, Price 1973]
- ribo-TMP + H2O -> ribo-thymidine + phosphate; Bacillus subtilis [Price 1973]

Metals and ions:
- Co2+ (can substitute for Mg2+ in activation); Bacillus subtilis [Price 1978]
- Mg2+; Bacillus subtilis [Price 1973]
- Mg2+ (Km: 0.06 mM); Bacillus subtilis [Price 1978]
- Mg2+ (activation, optimal concentration 8 mM); Bacillus subtilis [Vasken Aposhian 1966]
- Mn2+ (activation, optimal concentration 0.4 mM, inhibition above); Bacillus subtilis [Vasken Aposhian 1966]
- Ni2+ (can substitute for Mg2+ in activation); Bacillus subtilis [Price 1978]

Inhibitors (-):
- 5,5'-dithiobis(2-nitrobenzoate); Bacillus subtilis [Price 1973]
- chloramphenicol (inhibits the synthesis of the enzyme); Bacillus subtilis [Vasken Aposhian 1966]
- Cu2+; Bacillus subtilis [Price 1978, Price 1973]
- dTMP; Bacillus subtilis [Price 1973]
- EDTA; Bacillus subtilis [Vasken Aposhian 1966]
- F-; Bacillus subtilis [Vasken Aposhian 1966, Price 1973]
- Hg2+; Bacillus subtilis [Price 1978, Price 1973]
- KCl; Bacillus subtilis [Price 1973]
- LiCl; Bacillus subtilis [Price 1973]
- Mn2+ (inhibition above 0.4 mM); Bacillus subtilis [Vasken Aposhian 1966]
- NaCl; Bacillus subtilis [Price 1973]
- p-hydroxymercuribenzoate; Bacillus subtilis [Price 1973]

KM:
- 0.01 mM for dTMP; Bacillus subtilis [Price 1978, Price 1973]
- 0.7 mM for dGMP; Bacillus subtilis [Vasken Aposhian 1966]
- 0.8 mM for dUMP; Bacillus subtilis [Price 1978, Price 1973]
- 1 mM for dTMP; Bacillus subtilis [Vasken Aposhian 1966]
- 1267 mM for dTMP (pH 7.5, 37°C, stationary phase cells); Mus musculus [He 2002]
- 6 mM for deoxy-5-methyl-CMP; Bacillus subtilis [Vasken Aposhian 1966]
- 73.39 mM for dTMP (pH 7.5, 37°C, exponentially growing cells); Mus musculus [He 2002]

Specific activity:
- 113 µmol/min/mg; Bacillus subtilis [Price 1978]

Localisation:
- relation of membrane-associated and soluble enzyme depends on light response; Bos taurus [Cook 2001]

Source tissue:
- CHO cell; Cricetulus griseus [Schaer 1982]
- Ehrlich ascites carcinoma cell; Mus musculus [He 2002]

Subunits:
- delta subunit modifies the activity of the phototransduction cascade; Bos taurus [Cook 2001]

Molecular weight:
- 40000 Da (gel filtration); Bacillus subtilis [Price 1978]

pH optimum:
- 5.8-6.8; Bacillus subtilis [Price 1978, Price 1973]
- 6.9; Bacillus subtilis [Vasken Aposhian 1966]

pH range:
- 6.4-7.8 (80% of maximal activity at pH 6.4, 42% of maximal activity at pH 7.8, no activity at pH 6.0); Bacillus subtilis [Vasken Aposhian 1966]

Temperature optimum:
- 37 °C; Cricetulus griseus [Schaer 1982]
- 37 °C (substrate dUMP); Bacillus subtilis [Price 1973]
- 42 °C; Bacillus subtilis [Price 1978]
- 42 °C (substrate dTMP); Bacillus subtilis [Price 1973]

pH stability:
- 4.5-10.5 (inactivated above pH 10.5 and below pH 4.5); Bacillus subtilis [Price 1978, Price 1973]

Thermal stability:
- 52 °C (50% inactivation in 3 min); Bacillus subtilis [Price 1973]

Storage:
- -20°C, partially purified, 50% glycerol, at least 1 year with loss of activity; Bacillus subtilis [Price 1973]

Purification:
- partial; Bacillus subtilis [Vasken Aposhian 1966, Price 1978, Price 1973]

Application:
- biotechnology (production of thymidine by expression of enzyme in a Brevibacteruium helvolum mutant resistant to fluorouracil, hydroxyurea, trimethoprim); Bacillus phage PBS2 [Lee 2004]

Enzyme: EC 3.1.3.35: thymidylate 5'-phosphatase.
Class: Hydrolases > Acting on ester bonds > Phosphoric-monoester hydrolases
Synonyms: deoxythymidylate 5'-nucleotidase, thymidylate 5'-nucleotidase, nucleotidase, thymidylate, deoxythymidylic 5'-nucleotidase, deoxythymidylate phosphohydrolase, dTMPase
KEGG pathways: Purine metabolism; Pyrimidine metabolism
Protein:
- Cricetulus griseus, Mus musculus [Schaer 1982, Fisher 1983, He 2002]
- PDE6; Bos taurus, Bos taurus PDE6 [Cook 2001]
- SB19, infected with phage SP5C; Bacillus subtilis [Vasken Aposhian 1966]
- expression in Brevibacterium helvolum; Bacillus phage PBS2 [Lee 2004]
- infected with phage PBS2; Bacillus subtilis [Price 1978, Price 1973]

References:
[Vasken Aposhian 1966] Vasken Aposhian, H.; Tremblay, G.Y. Deoxythymidylate 5-nucleotidase. Purification and properties of an enzyme found after infection of Bacillus subtilis with phage SP5C (1966), J. Biol. Chem., 241, 5095-5101.
[Price 1978] Price, A.R. Deoxythymidylate phosphohydrolase from PBS2 phage-infected Bacillus subtilis (1978), Methods Enzymol., 51, 285-290.
[Price 1973] Price, A.R.; Fogt, S.M. Deoxythymidylate phosphohydrolase induced by bacteriophage PBS2 during infection of Bacillus subtilis (1973), J. Biol. Chem., 248, 1372-1380.
[Schaer 1982] Schaer, J.C.; Maurer, U. Thymidine nucleotide synthesis and catabolism by CHO cells and their changes during the cell cycle (1982), Biochim. Biophys. Acta, 697, 221-228.
[Fisher 1983] Fisher, S.E.; Dawe, C.; Williams, J.E.; DeWard Morgan, W. Isozyme phenotypes of polyoma virus tumors in mice (1983), Cancer Res., 43, 3783-3792.
[Lee 2004] Lee, H.C.; Ahn, J.M.; Lee, S.N.; Kim, J.H. Overproduction of thymidine by recombinant Brevibacterium helvolum amplified with thymidine monophosphate phosphohydrolase gene from bacteriophage PBS2 (2004), Biotechnol. Lett., 26, 265-268.
[He 2002] He, Q.; Skog, S. Involvement of a substrate cycle between thymidine and thymidylate in the regulation of DNA precursor pool in Ehrlich ascites tumor (2002), Cell. Physiol. Biochem., 12, 305-314.
[Cook 2001] Cook, T.A.; Ghomashchi, F.; Gelb, M.H.; Florio, S.K.; Beavo, J.A. The delta subunit of type 6 phosphodiesterase reduces light-induced cGMP hydrolysis in rod outer segments (2001), J. Biol. Chem., 276, 5248-5255.